Neutral lipid metabolic process enabled by stac3 Drer
GO-CAM causal activity model. Organism: Danio rerio.

Activities:
1. activity of stac3 [PMID 39592070]
   is causally upstream of or within regulation of skeletal muscle fiber development [PMID 39592070]
2. activity of stac3 [PMID 39592070]
   is causally upstream of or within neutral lipid metabolic process [PMID 39592070]

Gene products: stac3